Koduru2022 - Lactococcus lactis subsp. cremoris MG1363 (BioModels MODEL2210190011): Lysine biosynthesis
Organism: Lactococcus lactis
19 reactions and 12 genes.

reaction | equation | compartment | EC | gene rule | PMID
succinyl-diaminopimelate desuccinylase | H2O + N-Succinyl-LL-2,6-diaminoheptanedioate <=> LL-2,6-Diaminoheptanedioate + Succinate | cytosol | 3.5.1.18 | COBRAProtein43 [LLMG_RS01525] or COBRAProtein26 [LLMG_RS02810] | -
diaminopimelate epimerase | LL-2,6-Diaminoheptanedioate <=> meso-2,6-Diaminoheptanedioate | cytosol | 5.1.1.7 | - | -
diaminopimelate decarboxylase | meso-2,6-Diaminoheptanedioate + H => CO2 + L_Lysine | cytosol | 4.1.1.20 | COBRAProtein167 [LLMG_RS06000] | -
UDP N acetylmuramoyl L alanyl D glutamyl meso 2 6 diaminopimelate synthetase | meso-2,6-Diaminoheptanedioate + ATP + UDP N acetylmuramoyl L alanyl D glutamate => ADP + H + Phosphate + UDP N acetylmuramoyl L alanyl D gamma glutamyl meso 2 6 diaminopimelate | cytosol | 6.3.2.13 | COBRAProtein540 [LLMG_RS09965] | -
N6 Acetyl LL 2 6 diaminoheptanedioate amidohydrolase | H2O + N6-Acetyl-LL-2,6-diaminoheptanedioate <=> LL-2,6-Diaminoheptanedioate + Acetate | cytosol | - | COBRAProtein43 [LLMG_RS01525] | -
acetyl diaminopimelate deacetylase | N6 Acetyl LL 2 6 diaminoheptanedioate + H2O + H => LL-2,6-Diaminoheptanedioate + Acetate | cytosol | 3.5.1.47 | COBRAProtein43 [LLMG_RS01525] or COBRAProtein26 [LLMG_RS02810] | -
acetyldiaminopimelate transaminase | 2_Oxoglutarate + N6 Acetyl LL 2 6 diaminoheptanedioate + H <=> N Acetyl L 2 amino 6 oxopimelate + L_Glutamate | cytosol | 1.7.1.7 | - | -
apolipoprotein N acyl transferase | Acetyl_CoA + H2O + 2 3 4 5 Tetrahydrodipicolinate <=> N Acetyl L 2 amino 6 oxopimelate + Coenzyme_A | cytosol | 2.3.1.89 | COBRAProtein79 [LLMG_RS01520] | -
Acetyl CoA L 2 3 4 5 tetrahydrodipicolinate N2 acetyltransferase | Acetyl_CoA + H2O + 2 3 4 5 Tetrahydrodipicolinate <=> Coenzyme_A + N-Acetyl-L-2-amino-6-oxopimelate | cytosol | 2.3.1.89 | COBRAProtein79 [LLMG_RS01520] | -
E N-acetyl-L,L-diaminopimelate aminotransferase | 2_Oxoglutarate + N6-Acetyl-LL-2,6-diaminoheptanedioate <=> L_Glutamate + N-Acetyl-L-2-amino-6-oxopimelate | cytosol | 2.6.1.- | COBRAProtein62 [LLMG_RS00370] | -
succinyldiaminopimelate transaminase | 2_Oxoglutarate + N-Succinyl-LL-2,6-diaminoheptanedioate <=> L_Glutamate + N Succinyl 2 L amino 6 oxoheptanedioate | cytosol | 2.6.1.17 | COBRAProtein29 [LLMG_RS08825] | -
aspartate kinase | L_Aspartate + ATP <=> 4 Phospho L aspartate + ADP | cytosol | 2.7.2.4 | COBRAProtein100 [LLMG_RS09120] | -
aspartate semialdehyde dehydrogenase | L Aspartate 4 semialdehyde + NADP+ + Phosphate <=> 4 Phospho L aspartate + H + Nicotinamide adenine dinucleotide phosphate reduced | cytosol | 1.2.1.11 | COBRAProtein89 [LLMG_RS04455] | -
2,3,4,5-Tetrahydrodipicolinate:NAD+ oxidoreductase | 2 3 Dihydrodipicolinate + H + Nicotinamide adenine dinucleotide reduced <=> NAD+ + 2 3 4 5 Tetrahydrodipicolinate | cytosol | 1.17.1.8 | COBRAProtein175 [LLMG_RS04795] | -
tetrahydropicolinate succinylase | H2O + Succinyl_CoA + 2 3 4 5 Tetrahydrodipicolinate => Coenzyme_A + N Succinyl 2 L amino 6 oxoheptanedioate | cytosol | 2.3.1.117 | COBRAProtein79 [LLMG_RS01520] | -
dihydrodipicolinate reductase NADPH | 2 3 Dihydrodipicolinate + H + Nicotinamide adenine dinucleotide phosphate reduced => NADP+ + 2 3 4 5 Tetrahydrodipicolinate | cytosol | 1.3.1.26 | COBRAProtein175 [LLMG_RS04795] | -
dihydrodipicolinate synthase | L Aspartate 4 semialdehyde + Pyruvate => 2 3 Dihydrodipicolinate + 2 H2O + H | cytosol | 4.2.1.52 | COBRAProtein176 [LLMG_RS04470] | -
homoserine dehydrogenase NADPH | L_Homoserine + NADP+ <=> L Aspartate 4 semialdehyde + H + Nicotinamide adenine dinucleotide phosphate reduced | cytosol | 1.1.1.3 | COBRAProtein316 [LLMG_RS06750] | -
homoserine dehydrogenase (NADH) | L Aspartate 4 semialdehyde + H + Nicotinamide adenine dinucleotide reduced => L_Homoserine + NAD+ | cytosol | 1.1.1.3 | COBRAProtein316 [LLMG_RS06750] | -